NISCH: pathway-derived functional interactions
Reactome functional interaction network. Organism: Homo sapiens.

NISCH is functionally linked, without direction, to [same complex, shared input] RAC1.